MNXR202469: reaction in the MetaNetX namespace

Reaction: 5-deoxystrigol (MNXM10301) + H2O (WATER) = 5-hydroxy-3-methylfuran-2(5H)-one (MNXM1150866) + 5-deoxystrigol ABC-rings (MNXM1367199)
Mass and charge balanced.
Compounds:
- 5-deoxystrigol (MNXM10301; chebi:81466), C19H22O5, charge 0, SMILES CC1=C[C@H](O/C=C2/C(=O)O[C@@H]3C4=C(CCCC4(C)C)C[C@H]23)OC1=O
- H2O (WATER; mnx:WATER), H2O, charge 0, SMILES [H]O[H]
- 5-hydroxy-3-methylfuran-2(5H)-one (MNXM1150866; chebi:195253), C5H6O3, charge 0, SMILES CC1=CC(O)OC1=O
- 5-deoxystrigol ABC-rings (MNXM1367199; chebi:81465), C14H18O3, charge 0, SMILES CC1(C)CCCC2=C1[C@H]1OC(=O)/C(=C/O)[C@H]1C2

The same reaction in each source database:
- Rhea 76511: 5-deoxystrigol + H2O = 5-deoxystrigol ABC-rings + 5-hydroxy-3-methylfuran-2(5H)-one
